A KEGG ortholog group

Functional classification:
* KEGG Orthology (KO) > Brite Hierarchies > Protein families: genetic information processing > Membrane trafficking
* KEGG Orthology (KO) > Brite Hierarchies > Protein families: signaling and cellular processes > GTP-binding proteins
* Membrane trafficking > Endoplasmic reticulum (ER) - Golgi transport > Forward pathways > Rab GTPases
* GTP-binding proteins > Small (monomeric) G-proteins > Rab Family > Rab2/4/14 [OT]

Name of this ortholog: Ras-related protein Rab-2B
KEGG ortholog K07878
Symbol: RAB2B

Genes in model organisms:
* Homo sapiens (human): RAB2B
* Mus musculus (house mouse): Rab2b
* Rattus norvegicus (rat): Rab2b

References:
* Ni X et al. Molecular cloning and characterization of a novel human Rab ( Rab2B) gene. J Hum Genet 47:548-51 (2002) doi:10.1007/s100380200083
